The scheme of physiological significance of IRP1 in vivo
The physiological functions of iron regulatory proteins in iron homeostasis - an update. De-Liang Zhang, et al. Front Pharmacol. 2014;5:124. PMC4056636, FIGURE 2

The scheme of physiological significance of IRP1 in vivo. IRP1 is the predominant IRP protein in renal interstitial fibroblasts and pulmonary endothelial cells. In iron-replete conditions, IRP1 ligates an iron–sulfur cluster and displays cytosolic aconitase activity; in iron-depleted conditions, IRP1 loses its iron–sulfur cluster and binds to IREs of target mRNAs to regulate expression of iron metabolism related genes. By binding to the 5′IRE of HIF2α mRNA, IRP1 regulates HIF2α expression according to iron and oxygen status, and thereby fine-tunes the levels of HIF2α protein in cooperation with prolyl hydroxylases and the Von Hippel–Lindau mediated proteasomal degradation pathway. In hypoxia or iron deficiency conditions, HIF2α protein is stabilized due to inactivation of prolyl hydroxylases, and then translocates to nucleus and transcriptionally increase erythropoietin (EPO) expression. Circulating through blood, EPO binds to EPO receptors on erythroblasts and stimulates erythroblasts to produce red blood cells (RBC), a process that consumes large amount of iron. When too much iron is consumed and systemic iron levels are low, IRP1 will be activated to reduce HIF2α expression and restrict RBC production. By this feedback mechanism, IRP1 regulates the balance between systemic iron homeostasis and erythropoiesis. In pulmonary endothelial cells, IRP1 regulates HIF2α translation and subsequently regulates the expression of endothelin-1 (ET-1), a peptide hormone that regulates pulmonary vascular contraction and the proliferation of smooth muscle cells, cardiomyocytes, and fibroblasts. Though the exact mechanism remains to be elucidated, IRP1 deficiency causes pulmonary hypertension and cardiovascular diseases in mice likely by derepression of HIF2α expression, increase of ET-1 levels and most probably other HIF2α targets also.

Text mining of the figure suggests these Homo sapiens genes: FES, IREB2, EDN1, EPO, ACO1
